A KEGG ortholog group

[Functional classification]
KEGG Orthology (KO) > Brite Hierarchies > Protein families: genetic information processing > Transcription factors
Transcription factors > Prokaryotic type > Helix-turn-helix > AraC family

The ortholog described above: AraC family transcriptional regulator, glutamate-dependent acid resistance regulator
KEGG ortholog K21905
Symbol: gadX

[Genes in model organisms]
Escherichia coli K-12 MG1655: gadX

[Cross-references]
COG: COG2207

[References]
Tramonti A et al. GadX/GadW-dependent regulation of the Escherichia coli acid fitness island: transcriptional control at the gadY-gadW divergent promoters and identification of four novel 42 bp GadX/GadW-specific binding sites. Mol Microbiol 70:965-82 (2008) PMID:18808381
